Organism: Salmonella paratyphi B (strain ATCC BAA-1250 / SPB7)

Sub-pathway: pyridoxal 5'-phosphate from pyridoxamine 5'-phosphate
Step 1 of 1: Pyridoxine/pyridoxamine 5'-phosphate oxidase, gene pdxH (SPAB_01873), UniProt A9N035, EC 1.4.3.5
  pyridoxamine 5'-phosphate + O2 + H2O = pyridoxal 5'-phosphate + H2O2 + NH4(+) [RHEA:15817]
  pyridoxine 5'-phosphate + O2 = pyridoxal 5'-phosphate + H2O2 [RHEA:15149]
  Cofactors: FMN
  Function: Catalyzes the oxidation of either pyridoxine 5'-phosphate (PNP) or pyridoxamine 5'-phosphate (PMP) into pyridoxal 5'-phosphate (PLP).
  Evidence for the pathway: by sequence model

Sub-pathway: pyridoxal 5'-phosphate from pyridoxine 5'-phosphate
Step 1 of 1: Pyridoxine/pyridoxamine 5'-phosphate oxidase, gene pdxH (SPAB_01873), UniProt A9N035, EC 1.4.3.5
  pyridoxamine 5'-phosphate + O2 + H2O = pyridoxal 5'-phosphate + H2O2 + NH4(+) [RHEA:15817]
  pyridoxine 5'-phosphate + O2 = pyridoxal 5'-phosphate + H2O2 [RHEA:15149]
  Cofactors: FMN
  Function: Catalyzes the oxidation of either pyridoxine 5'-phosphate (PNP) or pyridoxamine 5'-phosphate (PMP) into pyridoxal 5'-phosphate (PLP).
  Evidence for the pathway: by sequence model

Pathway: pyridoxal 5'-phosphate salvage (cofactor metabolism) in Salmonella paratyphi B (strain ATCC BAA-1250 / SPB7).
